Pathway: Flavone and flavonol biosynthesis
KEGG reference pathway map00944
Class: Metabolism > Biosynthesis of other secondary metabolites

Flavones and flavonols (3-hydroxyflavones) are common flavonoids in the plant kingdom. They are synthesized as part of the flavonoid modification pathways in aglycone and glucoside forms.

## Reactions
- Apigenin => Acacetin. Reaction R03571: S-Adenosyl-L-methionine + Apigenin <=> S-Adenosyl-L-homocysteine + Acacetin [EC 2.1.1.75]. Enzyme: apigenin 4'-O-methyltransferase.
- Apigenin => Apigenin 7-O-beta-D-glucoside. Reaction R03574: UDP-glucose + Apigenin <=> UDP + Apigenin 7-O-beta-D-glucoside [EC 2.4.1.81]. Enzyme: flavone 7-O-beta-glucosyltransferase.
- Apigenin 7-O-beta-D-glucoside => Apigenin 7-O-[beta-D-apiosyl-(1->2)-beta-D-glucoside]. Reaction R04526: UDP-apiose + Apigenin 7-O-beta-D-glucoside <=> UDP + Apigenin 7-O-[beta-D-apiosyl-(1->2)-beta-D-glucoside] [EC 2.4.2.25]. Enzyme: flavone apiosyltransferase.
- Apigenin 7-O-[beta-D-apiosyl-(1->2)-beta-D-glucoside] => Malonylapiin. Reaction R04618: Malonyl-CoA + Apigenin 7-O-[beta-D-apiosyl-(1->2)-beta-D-glucoside] <=> CoA + Malonylapiin [EC 2.3.1.115]. Catalysed by isoflavone 7-O-glucoside-6''-O-malonyltransferase (IF7MAT, K13264).
- Apigenin 7-O-beta-D-glucoside => Apigenin 7-O-neohesperidoside. Reaction R06825: Apigenin <=> Isovitexin.
- Apigenin 7-O-beta-D-glucoside => Apigenin 7-O-neohesperidoside. Reaction R06826: Apigenin 7-O-beta-D-glucoside + UDP-L-rhamnose <=> Apigenin 7-O-neohesperidoside + UDP [EC 2.4.1.236]. Catalysed by flavanone 7-O-glucoside 2''-O-beta-L-rhamnosyltransferase (C12RT1, K13080).
- Isovitexin => Isovitexin 2''-O-beta-D-glucoside. Reaction R03686: UDP-glucose + Isovitexin <=> Isovitexin 2''-O-beta-D-glucoside + UDP [EC 2.4.1.106]. Enzyme: isovitexin beta-glucosyltransferase.
- Apigenin => Luteolin. Reaction R06537: Apigenin + [Reduced NADPH---hemoprotein reductase] + Oxygen <=> Luteolin + [Oxidized NADPH---hemoprotein reductase] + H2O [EC 1.14.14.81, 1.14.14.82]. Catalysed by flavonoid 3'-monooxygenase (CYP75B1, K05280); flavonoid 3',5'-hydroxylase (CYP75A, K13083). Genes: Arabidopsis TT7.
- Luteolin => Chrysoeriol. Reaction R03587: S-Adenosyl-L-methionine + Luteolin <=> S-Adenosyl-L-homocysteine + Chrysoeriol [EC 2.1.1.42]. Catalysed by caffeic acid 3-O-methyltransferase / acetylserotonin O-methyltransferase / flavone 3'-O-methyltransferase (COMT, K13066). Genes: Arabidopsis OMT1.
- Luteolin => Luteolin 7-O-beta-D-glucoside. Reaction R03588: UDP-glucose + Luteolin <=> UDP + Luteolin 7-O-beta-D-glucoside [EC 2.4.1.81]. Enzyme: flavone 7-O-beta-glucosyltransferase.
- Luteolin 7-O-beta-D-glucoside => Scolymoside. Reaction R06829: Luteolin 7-O-beta-D-glucoside + UDP-L-rhamnose <=> Scolymoside + UDP [EC 2.4.1.236]. Catalysed by flavanone 7-O-glucoside 2''-O-beta-L-rhamnosyltransferase (C12RT1, K13080).
- Luteolin => Luteolin 7-O-glucuronide. Reaction R03589: UDP-glucuronate + Luteolin <=> UDP + Luteolin 7-O-glucuronide [EC 2.4.1.189]. Enzyme: luteolin 7-O-glucuronosyltransferase.
- Luteolin 7-O-glucuronide => Luteolin 7-O-[beta-D-glucuronosyl-(1->2)-beta-D-glucuronide]. Reaction R06827: Luteolin 7-O-glucuronide + UDP-glucuronate <=> Luteolin 7-O-[beta-D-glucuronosyl-(1->2)-beta-D-glucuronide] + UDP [EC 2.4.1.190]. Enzyme: luteolin-7-O-glucuronide 2''-O-glucuronosyltransferase.
- Luteolin 7-O-[beta-D-glucuronosyl-(1->2)-beta-D-glucuronide] => Luteolin 7-O-[beta-D-glucuronosyl-(1->2)-beta-D-glucuronide]-4'-O-beta-D-glucuronide. Reaction R06828: Luteolin 7-O-[beta-D-glucuronosyl-(1->2)-beta-D-glucuronide] + UDP-glucuronate <=> Luteolin 7-O-[beta-D-glucuronosyl-(1->2)-beta-D-glucuronide]-4'-O-beta-D-glucuronide + UDP [EC 2.4.1.191]. Enzyme: luteolin-7-O-diglucuronide 4'-O-glucuronosyltransferase.
- Luteolin 7-O-[beta-D-glucuronosyl-(1->2)-beta-D-glucuronide]-4'-O-beta-D-glucuronide => Luteolin 7-O-[beta-D-glucuronosyl-(1->2)-beta-D-glucuronide]. Reaction R08127: Luteolin 7-O-[beta-D-glucuronosyl-(1->2)-beta-D-glucuronide]-4'-O-beta-D-glucuronide + H2O <=> Luteolin 7-O-[beta-D-glucuronosyl-(1->2)-beta-D-glucuronide] + D-Glucuronate [EC 3.2.1.31]. Catalysed by beta-glucuronidase (uidA, GUSB, K01195). Genes: human GUSB; E. coli uidA.
- Kaempferol => Quercetin. Reaction R06538: Kaempferol + [Reduced NADPH---hemoprotein reductase] + Oxygen <=> Quercetin + [Oxidized NADPH---hemoprotein reductase] + H2O [EC 1.14.14.81, 1.14.14.82]. Catalysed by flavonoid 3'-monooxygenase (CYP75B1, K05280); flavonoid 3',5'-hydroxylase (CYP75A, K13083). Genes: Arabidopsis TT7.
- Quercetin => 3-O-Methylquercetin. Reaction R02157: S-Adenosyl-L-methionine + Quercetin <=> S-Adenosyl-L-homocysteine + 3-O-Methylquercetin [EC 2.1.1.76]. Enzyme: quercetin 3-O-methyltransferase.
- 3-O-Methylquercetin => 3,7-Di-O-methylquercetin. Reaction R05323: S-Adenosyl-L-methionine + 3-O-Methylquercetin <=> S-Adenosyl-L-homocysteine + 3,7-Di-O-methylquercetin [EC 2.1.1.82]. Enzyme: 3-methylquercetin 7-O-methyltransferase.
- 3,7-Di-O-methylquercetin => 3,7,4'-Tri-O-methylquercetin. Reaction R03456: S-Adenosyl-L-methionine + 3,7-Di-O-methylquercetin <=> S-Adenosyl-L-homocysteine + 3,7,4'-Tri-O-methylquercetin [EC 2.1.1.83]. Enzyme: 3,7-dimethylquercetin 4'-O-methyltransferase.
- Quercetin => Isoquercitrin. Reaction R02158: UDP-glucose + Quercetin <=> UDP + Isoquercitrin [EC 2.4.1.91]. Catalysed by flavonol 3-O-glucosyltransferase (K10757). Genes: Arabidopsis UGT78D2.
- Isoquercitrin => Rutin. Reaction R04900: Isoquercitrin + UDP-L-rhamnose <=> Rutin + UDP [EC 2.4.1.159]. Catalysed by flavonol-3-O-glucoside L-rhamnosyltransferase (FG2, K22772).
- Rutin => Quercetin 3-(2G-xylosylrutinoside). Reaction R06811: Rutin + UDP-D-xylose <=> Quercetin 3-(2G-xylosylrutinoside) + UDP [EC 2.4.2.35]. Enzyme: flavonol-3-O-glycoside xylosyltransferase.
- Isoquercitrin => Quercetin 3-O-(6-O-malonyl-beta-D-glucoside). Reaction R06797: Isoquercitrin + Malonyl-CoA <=> Quercetin 3-O-(6-O-malonyl-beta-D-glucoside) + CoA [EC 2.3.1.116]. Enzyme: flavonol-3-O-beta-glucoside O-malonyltransferase.
- Isoquercitrin => Quercetin 3-O-beta-D-glucosyl-(1->2)-beta-D-glucoside. Reaction R06812: Isoquercitrin + UDP-glucose <=> Quercetin 3-O-beta-D-glucosyl-(1->2)-beta-D-glucoside + UDP [EC 2.4.1.239]. Catalysed by flavonol-3-O-glucoside/galactoside glucosyltransferase (FG3, K22794).
- Quercetin 3-O-beta-D-glucosyl-(1->2)-beta-D-glucoside => Quercetin 3-sophorotrioside. Reaction R06813: Quercetin 3-O-beta-D-glucosyl-(1->2)-beta-D-glucoside + UDP-glucose <=> Quercetin 3-sophorotrioside + UDP [EC 2.4.1.240]. Enzyme: flavonol-3-O-glycoside glucosyltransferase.
- Isoquercitrin => Quercetin 3-O-[beta-D-xylosyl-(1->2)-beta-D-glucoside]. Reaction R06814: Isoquercitrin + UDP-D-xylose <=> Quercetin 3-O-[beta-D-xylosyl-(1->2)-beta-D-glucoside] + UDP [EC 2.4.2.35]. Enzyme: flavonol-3-O-glycoside xylosyltransferase.
- Quercetin => Quercetin 3-sulfate. Reaction R02159: 3'-Phosphoadenylyl sulfate + Quercetin <=> Adenosine 3',5'-bisphosphate + Quercetin 3-sulfate [EC 2.8.2.25]. Catalysed by flavonol 3-sulfotransferase (K13270).
- Quercetin 3-sulfate => Quercetin 3,3'-bissulfate. Reaction R02632: 3'-Phosphoadenylyl sulfate + Quercetin 3-sulfate <=> Adenosine 3',5'-bisphosphate + Quercetin 3,3'-bissulfate [EC 2.8.2.26]. Enzyme: quercetin-3-sulfate 3'-sulfotransferase.
- Quercetin 3,3'-bissulfate => Quercetin 3,3',7-trissulfate. Reaction R03289: 3'-Phosphoadenylyl sulfate + Quercetin 3,3'-bissulfate <=> Adenosine 3',5'-bisphosphate + Quercetin 3,3',7-trissulfate [EC 2.8.2.28]. Enzyme: quercetin-3,3'-bissulfate 7-sulfotransferase.
- Quercetin 3-sulfate => Quercetin 3,4'-bissulfate. Reaction R02633: 3'-Phosphoadenylyl sulfate + Quercetin 3-sulfate <=> Adenosine 3',5'-bisphosphate + Quercetin 3,4'-bissulfate [EC 2.8.2.27]. Catalysed by flavonol 4'-sulfotransferase (K13271).
- Quercetin 3,4'-bissulfate => Quercetin 3,4',7-trissulfate. Reaction R06809: Quercetin 3,4'-bissulfate + 3'-Phosphoadenylyl sulfate <=> Quercetin 3,4',7-trissulfate + Adenosine 3',5'-bisphosphate [EC 2.8.2.28]. Enzyme: quercetin-3,3'-bissulfate 7-sulfotransferase.
- Quercetin => Quercitrin. Reaction R09803: Quercetin + UDP-L-rhamnose <=> Quercitrin + UDP [EC 2.4.1.-]. Catalysed by flavonol-3-O-rhamnosyltransferase (UGT78D1, K15787). Genes: Arabidopsis UGT78D1.
- Quercitrin => Quercetin 3-O-rhamnoside 7-O-glucoside. Reaction R09804: Quercitrin + UDP-glucose <=> Quercetin 3-O-rhamnoside 7-O-glucoside + UDP [EC 2.4.1.-]. Catalysed by flavonol-3-O-L-rhamnoside-7-O-glucosyltransferase (UGT73C6, K22771). Genes: Arabidopsis UGT73C6.
- Quercetin => Myricetin. Reaction R10258: Quercetin + [Reduced NADPH---hemoprotein reductase] + Oxygen <=> Myricetin + [Oxidized NADPH---hemoprotein reductase] + H2O [EC 1.14.14.81, 1.14.13.88]. Catalysed by flavonoid 3',5'-hydroxylase (CYP75A, K13083).
- Myricetin => Laricitrin. Reaction R06815: Myricetin + S-Adenosyl-L-methionine <=> Laricitrin + S-Adenosyl-L-homocysteine [EC 2.1.1.267]. Catalysed by flavonoid O-methyltransferase (AOMT, CROMT2, K13272).
- Laricitrin => Syringetin. Reaction R06816: Laricitrin + S-Adenosyl-L-methionine <=> Syringetin + S-Adenosyl-L-homocysteine [EC 2.1.1.267]. Catalysed by flavonoid O-methyltransferase (AOMT, CROMT2, K13272).
- Kaempferol => Kaempferol 3-O-glucoside. Reaction R06611: Kaempferol + UDP-glucose <=> Kaempferol 3-O-glucoside + UDP [EC 2.4.1.91]. Catalysed by flavonol 3-O-glucosyltransferase (K10757). Genes: Arabidopsis UGT78D2.
- Kaempferol 3-O-glucoside => Kaempferol 3-O-beta-D-glucosyl-(1->2)-beta-D-glucoside. Reaction R06804: Kaempferol 3-O-glucoside + UDP-glucose <=> Kaempferol 3-O-beta-D-glucosyl-(1->2)-beta-D-glucoside + UDP [EC 2.4.1.239]. Catalysed by flavonol-3-O-glucoside/galactoside glucosyltransferase (FG3, K22794).
- Kaempferol 3-O-beta-D-glucosyl-(1->2)-beta-D-glucoside => Kaempferol 3-sophorotrioside. Reaction R06805: Kaempferol 3-O-beta-D-glucosyl-(1->2)-beta-D-glucoside + UDP-glucose <=> Kaempferol 3-sophorotrioside + UDP [EC 2.4.1.240]. Enzyme: flavonol-3-O-glycoside glucosyltransferase.
- Kaempferol 3-sophorotrioside => Kaempferol 3-O-[6-(4-coumaroyl)-beta-D-glucosyl-(1->2)-beta-D-glucosyl-(1->2)-beta-D-glucoside]. Reaction R06806: Kaempferol 3-sophorotrioside + p-Coumaroyl-CoA <=> Kaempferol 3-O-[6-(4-coumaroyl)-beta-D-glucosyl-(1->2)-beta-D-glucosyl-(1->2)-beta-D-glucoside] + CoA [EC 2.3.1.173]. Enzyme: flavonol-3-O-triglucoside O-coumaroyltransferase.
- Kaempferol 3-O-glucoside => Kaempferol-3-O-rutinoside. Reaction R12046: Kaempferol 3-O-glucoside + UDP-L-rhamnose <=> Kaempferol-3-O-rutinoside + UDP [EC 2.4.1.159]. Catalysed by flavonol-3-O-glucoside L-rhamnosyltransferase (FG2, K22772).
- Kaempferol => Kaempferide. Reaction R06807: Kaempferol + S-Adenosyl-L-methionine <=> Kaempferide + S-Adenosyl-L-homocysteine [EC 2.1.1.155]. Enzyme: kaempferol 4'-O-methyltransferase.
- Kaempferol => Kaempferol-3-O-galactoside. Reaction R06808: Kaempferol + UDP-alpha-D-galactose <=> Kaempferol-3-O-galactoside + UDP [EC 2.4.1.234]. Catalysed by kaempferol 3-O-beta-D-galactosyltransferase (K13269).
- Kaempferol-3-O-galactoside => Kaempferol 3-O-beta-D-glucosylgalactoside. Reaction R08128: Kaempferol-3-O-galactoside + UDP-glucose <=> Kaempferol 3-O-beta-D-glucosylgalactoside + UDP [EC 2.4.1.-]. Catalysed by flavonol-3-O-glucoside/galactoside glucosyltransferase (FG3, K22794).
- Reaction R06822: Apigenin <=> Vitexin.
- Vitexin => Vitexin 2''-O-beta-D-glucoside. Reaction R03565: UDP-glucose + Vitexin <=> Vitexin 2''-O-beta-D-glucoside + UDP [EC 2.4.1.105]. Enzyme: vitexin beta-glucosyltransferase.
- Reaction R06823: Vitexin <=> Vitexin 2''-O-beta-L-rhamnoside.
- Vitexin 2''-O-beta-L-rhamnoside => Isoswertisin 2''-rhamnoside. Reaction R06824: Vitexin 2''-O-beta-L-rhamnoside + S-Adenosyl-L-methionine <=> Isoswertisin 2''-rhamnoside + S-Adenosyl-L-homocysteine [EC 2.1.1.153]. Enzyme: vitexin 2''-O-rhamnoside 7-O-methyltransferase.
- Kaempferol => Afzelin. Reaction R09802: Kaempferol + UDP-L-rhamnose <=> Afzelin + UDP [EC 2.4.1.-]. Catalysed by flavonol-3-O-rhamnosyltransferase (UGT78D1, K15787). Genes: Arabidopsis UGT78D1.
- Afzelin => Kaempferol 3-O-rhamnoside-7-O-glucoside. Reaction R12047: Afzelin + UDP-glucose <=> Kaempferol 3-O-rhamnoside-7-O-glucoside + UDP [EC 2.4.1.-]. Catalysed by flavonol-3-O-L-rhamnoside-7-O-glucosyltransferase (UGT73C6, K22771). Genes: Arabidopsis UGT73C6.

## Related pathways
- Flavonoid biosynthesis (map00941)

## References
- De Luca V and Ibrahim RK. Enzymatic synthesis of polymethylated flavonols in Chrysosplenium americanum. I. Partial purification and some properties of S-adenosyl-L-methionine:flavonol 3-, 6-, 7-, and 4'-O-methyltransferases. Arch Biochem Biophys 238:596-605 (1985) PMID:3994393
- Jourdan PS and Mansell RL. Isolation and partial characterization of three glucosyl transferases involved in the biosynthesis of flavonol triglucosides in Pisum sativum L. Arch Biochem Biophys 213:434-43 (1982) PMID:6462109
- Miller KD et al. Purification, cloning, and heterologous expression of a catalytically efficient flavonol 3-O-galactosyltransferase expressed in the male gametophyte of Petunia hybrida. J Biol Chem 274:34011-9 (1999) doi:10.1074/jbc.274.48.34011
- Cacace S et al. A flavonol O-methyltransferase from Catharanthus roseus performing two sequential methylations. Phytochemistry 62:127-37 (2003) doi:10.1016/S0031-9422(02)00483-1
- Tohge T et al. Functional genomics by integrated analysis of metabolome and transcriptome of Arabidopsis plants over-expressing an MYB transcription factor. Plant J 42:218-35 (2005) doi:10.1111/j.1365-313X.2005.02371.x
- Kubo H et al. Anthocyaninless1 gene of Arabidopsis thaliana encodes a UDP-glucose:flavonoid-3-O-glucosyltransferase. J Plant Res 120:445-9 (2007) doi:10.1007/s10265-006-0067-7
- Knogge W and Weissenbock G. Tissue-distribution of secondary phenolic biosynthesis in developing primary leaves of Avena sativa L. Planta 167:196-205 (1986) doi:10.1007/BF00391415
- Anhalt S and Weissenbock G. Subcellular localization of luteolin glucuronides and related enzymes in rye mesophyll. Planta 187:83-8 (1992) doi:10.1007/BF00201627
- Suzuki H et al. cDNA cloning and functional characterization of flavonol 3-O-glucoside-6"-O-malonyltransferases from flowers of Verbena hybrida and Lamium purpureum. J Mol Catal B 28:87-93 (2004) doi:10.1016/j.molcatb.2004.01.005
- PubMed ids linked to this entry: 10567367, 12482447, 15807784, 17277900, 24177970, 24241851, 3994393, 6462109
